Organism: Escherichia coli K-12 MG1655
General function: Involved in aspartate-semialdehyde dehydrogenase activity

## Gene Ontology
Component: cell part; cytoplasm; intracellular part
Function: aspartate-semialdehyde dehydrogenase activity; binding; catalytic activity; NAD or NADH binding; NADP or NADPH binding; nucleotide binding; oxidoreductase activity; oxidoreductase activity, acting on the aldehyde or oxo group of donors; oxidoreductase activity, acting on the aldehyde or oxo group of donors, NAD or NADP as acceptor; protein binding; protein dimerization activity
Process: cellular amino acid and derivative metabolic process; cellular amino acid biosynthetic process; cellular amino acid metabolic process; cellular metabolic process; metabolic process; oxidation reduction

## References
PMID 2991861, PMID 3029016, PMID 9278503, PMID 16738553, PMID 2681152, PMID 9205837

Protein: USG-1 protein (usg, b2319, UniProt P08390)